One subsystem of Irani2015 - Genome-scale metabolic model of P.pastoris N-glycosylation (BioModels BIOMD0000001096), a genome-scale metabolic model of Komagataella pastoris: 43 reactions and 14 genes.

1. Acyl-CoA:sphingosine N-acyltransferase
   Acyl-CoA_C22H35N7O17P3SR + Sphingosyl-phosphocholine_C23H50N2O5P <-> CoA_C21H36N7O16P3S + Sphingomyelin_C24H49N2O6PR  (cytosol)

2. ceramide:phosphatidylcholine cholinephosphotransferase
   Phosphatidylcholine_C10H18NO8PR2 + N-Acylsphingosine_C19H36NO3R <-> 1,2-Diacyl-sn-glycerol_C5H6O5R2 + Sphingomyelin_C24H49N2O6PR  (cytosol)

3. CDP-choline:N-acylsphingosine cholinephosphotransferase
   CDP-choline_C14H26N4O11P2 + N-Acylsphingosine_C19H36NO3R <-> CMP_C9H14N3O8P + Sphingomyelin_C24H49N2O6PR  (cytosol)

4. Sphingomyelin cholinephosphohydrolase
   H2O_H2O + Sphingomyelin_C24H49N2O6PR <-> Choline phosphate_C5H15NO4P + N-Acylsphingosine_C19H36NO3R  (cytosol)

5. UDP-glucose:N-acylsphingosine D-glucosyltransferase
   UDP-glucose_C15H24N2O17P2 + N-Acylsphingosine_C19H36NO3R -> UDP_C9H14N2O12P2 + Glucosylceramide_C25H46NO8R  (cytosol)
   Genes: PAS_chr3_0357

6. Sphingomyelin ceramide-phosphohydrolase
   H2O_H2O + Sphingomyelin_C24H49N2O6PR <-> Choline_C5H14NO + Ceramide 1-phosphate_C19H37NO6PR  (cytosol)

7. Palmitoyl-CoA:L-serine C-palmitoyltransferase (decarboxylating)
   L-Serine_C3H7NO3 + Palmitoyl-CoA_C37H66N7O17P3S -> CoA_C21H36N7O16P3S + CO2_CO2 + 3-Dehydrosphinganine(C18:1)  (cytosol)
   Genes: PAS_chr3_0733 and PAS_FragB_0040

8. sphinganine:NADP+ 3-oxidoreductase
   NADPH_C21H30N7O17P3 + 3-Dehydrosphinganine(C18:1) -> NADP(+) + Sphinganine(C18:1)  (cytosol)
   Genes: PAS_chr1-4_0149

9. Sphinganine(C18:1), NADPH: oxygen oxidoreductase
   H+_H + NADPH_C21H30N7O17P3 + Oxygen_O2 + Sphinganine(C18:1) <-> H2O_H2O + NADP+_C21H28N7O17P3 + Phytosphingosine(C18:1)  (cytosol)
   Genes: PAS_chr3_0939

10. Tetracosanoyl-CoA:Sphinganine(C18:1) N-acyltransferase
   Tetracosanoyl-CoA_C45H82N7O17P3S + Phytosphingosine(C18:1) -> CoA_C21H36N7O16P3S + Phytoceramide(C18:C24)  (cytosol)
   Genes: (PAS_chr1-1_0358) or (PAS_chr2-2_0193)

11. Phytoceramide(C18:C24) amidohydrolase
   H2O_H2O + Phytoceramide(C18:C24) <-> Phytosphingosine(C18:1)  (cytosol)
   Genes: (PAS_chr2-2_0252) or (PAS_c034_0025)

12. Hexacosanoyl-CoA:Sphinganine(C18:1) N-acyltransferase
   Hexacosanoyl-CoA + Phytosphingosine(C18:1) -> CoA_C21H36N7O16P3S + Phytoceramide(C18:C26)  (cytosol)
   Genes: (PAS_chr1-1_0358) or (PAS_chr2-2_0193)

13. Phytoceramide(C18:C24) amidohydrolase
   H2O_H2O + Phytoceramide(C18:C26) <-> Phytosphingosine(C18:1)  (cytosol)
   Genes: (PAS_chr2-2_0252) or (PAS_c034_0025)

14. ATP:Phytosphingosine(C20:1) 1-phosphotransferase
   ATP_C10H16N5O13P3 + Phytosphingosine(C18:1) -> ADP_C10H15N5O10P2 + Phytosphingosine(C18:1) 1-phosphate  (cytosol)
   Genes: PAS_chr3_0399

15. Sphinganine(C20:1), NADPH: oxygen oxidoreductase
   H+_H + NADPH_C21H30N7O17P3 + Oxygen_O2 + Sphinganine(C20:1) <-> H2O_H2O + NADP+_C21H28N7O17P3 + Phytosphingosine(C20:1)  (cytosol)
   Genes: PAS_chr3_0939

16. Tetracosanoyl-CoA:Sphinganine(C20:1) N-acyltransferase
   Tetracosanoyl-CoA_C45H82N7O17P3S + Phytosphingosine(C20:1) -> CoA_C21H36N7O16P3S + Phytoceramide(C20:C24)  (cytosol)
   Genes: (PAS_chr1-1_0358) or (PAS_chr2-2_0193)

17. Phytoceramide(C20:C24) amidohydrolase
   H2O_H2O + Phytoceramide(C20:C24) <-> Phytosphingosine(C20:1)  (cytosol)
   Genes: (PAS_chr2-2_0252) or (PAS_c034_0025)

18. Hexacosanoyl-CoA:Sphinganine(C20:1) N-acyltransferase
   Hexacosanoyl-CoA + Phytosphingosine(C20:1) -> CoA_C21H36N7O16P3S + Phytoceramide(C20:C26)  (cytosol)
   Genes: (PAS_chr1-1_0358) or (PAS_chr2-2_0193)

19. Phytoceramide(C20:C24) amidohydrolase
   H2O_H2O + Phytoceramide(C20:C26) <-> Phytosphingosine(C20:1)  (cytosol)
   Genes: (PAS_chr2-2_0252) or (PAS_c034_0025)

20. ATP:Phytosphingosine(C20:1) 1-phosphotransferase
   ATP_C10H16N5O13P3 + Phytosphingosine(C20:1) -> ADP_C10H15N5O10P2 + Phytosphingosine(C20:1) 1-phosphate  (cytosol)
   Genes: PAS_chr3_0399

21. hexadecanal:NAD+ oxidoreductase
   H2O_H2O + NAD+_C21H27N7O14P2 + Hexadecanal_C16H32O <-> NADH_C21H29N7O14P2 + H+_H + Hexadecanoic acid_C16H32O2  (cytosol)

22. hexadecanal:NAD+ oxidoreductase
   H2O_H2O + NAD+_C21H27N7O14P2 + Octadecanal_C18H36O <-> NADH_C21H29N7O14P2 + H+_H + Octadecanoic acid_C18H36O2  (cytosol)

23. Sphinganine:NADP+ 3-oxidoreductase
   H+_H + NADPH_C21H30N7O17P3 + 3-Dehydrosphinganine_C18H37NO2 -> NADP+_C21H28N7O17P3 + Sphinganine_C18H39NO2  (cytosol)
   Genes: PAS_chr1-4_0149

24. L-Kynurenine:2-oxoglutarate aminotransferase
   H+_H + NADPH_C21H30N7O17P3 + Oxygen_O2 + Sphinganine_C18H39NO2 -> H2O_H2O + NADP+_C21H28N7O17P3 + Phytosphingosine_C18H39NO3  (cytosol)
   Genes: PAS_chr3_0425

25. ethanolamine-phosphate phosphate-lyase
   H2O_H2O + Ethanolamine phosphate_C2H8NO4P -> Orthophosphate_H3O4P + Acetaldehyde_C2H4O + NH3_H3N  (cytosol)

26. acyl-CoA:sphingosine N-acyltransferase
   Acyl-CoA_C22H35N7O17P3SR + Sphinganine_C18H39NO2 -> CoA_C21H36N7O16P3S + Dihydroceramide_C19H38NO3R  (cytosol)
   Genes: PAS_chr1-1_0358

27. ATP:sphinganine 1-phosphotransferase
   ATP_C10H16N5O13P3 + Sphinganine_C18H39NO2 -> ADP_C10H15N5O10P2 + Sphinganine 1-phosphate_C18H40NO5P  (cytosol)
   Genes: PAS_chr3_0400

28. hexadecanal:NADP+ delta2-oxidoreductase
   H+_H + NADPH_C21H30N7O17P3 + Hexadecenal_C16H30O -> NADP+_C21H28N7O17P3 + Hexadecanal_C16H32O  (cytosol)

29. hexadecanal:NADP+ delta2-oxidoreductase
   H+_H + NADPH_C21H30N7O17P3 + Octadecenal -> NADP+_C21H28N7O17P3 + Octadecanal_C18H36O  (cytosol)

30. Tetracosanoyl-CoA:Sphinganine(C18:1) N-acyltransferase
   Tetracosanoyl-CoA_C45H82N7O17P3S + Sphinganine(C18:1) -> CoA_C21H36N7O16P3S + Dihydroceramide(C18:C24)  (cytosol)
   Genes: (PAS_chr1-1_0358) or (PAS_chr2-2_0193)

31. Hexacosanoyl-CoA:Sphinganine(C18:1) N-acyltransferase
   Hexacosanoyl-CoA + Sphinganine(C18:1) -> CoA_C21H36N7O16P3S + Dihydroceramide(C18:C26)  (cytosol)
   Genes: (PAS_chr1-1_0358) or (PAS_chr2-2_0193)

32. ATP:Sphinganine(C18:1) 1-phosphotransferase
   ATP_C10H16N5O13P3 + Sphinganine(C18:1) -> ADP_C10H15N5O10P2 + Sphinganine(C18:1) 1-phosphate  (cytosol)
   Genes: PAS_chr3_0399

33. Sphinganine(C18:1) 1-phosphate palmitaldehyde-lyase
   Sphinganine(C18:1) 1-phosphate -> Ethanolamine phosphate_C2H8NO4P + Hexadecenal_C16H30O  (cytosol)
   Genes: PAS_chr4_0598

34. Palmitoyl-CoA:L-serine C-palmitoyltransferase (decarboxylating)
   L-Serine_C3H7NO3 + Octadecanoyl-CoA -> CoA_C21H36N7O16P3S + CO2_CO2 + 3-Dehydrosphinganine(C20:1)  (cytosol)
   Genes: PAS_chr3_0733 and PAS_FragB_0040

35. sphinganine:NADP+ 3-oxidoreductase
   NADPH_C21H30N7O17P3 + 3-Dehydrosphinganine(C20:1) -> NADP(+) + Sphinganine(C20:1)  (cytosol)
   Genes: PAS_chr1-4_0149

36. Tetracosanoyl-CoA:Sphinganine(C20:1) N-acyltransferase
   Tetracosanoyl-CoA_C45H82N7O17P3S + Sphinganine(C20:1) -> CoA_C21H36N7O16P3S + Dihydroceramide(C20:C24)  (cytosol)
   Genes: (PAS_chr1-1_0358) or (PAS_chr2-2_0193)

37. Hexacosanoyl-CoA:Sphinganine(C20:1) N-acyltransferase
   Hexacosanoyl-CoA + Sphinganine(C20:1) -> CoA_C21H36N7O16P3S + Dihydroceramide(C20:C26)  (cytosol)
   Genes: (PAS_chr1-1_0358) or (PAS_chr2-2_0193)

38. ATP:Sphinganine(C20:1) 1-phosphotransferase
   ATP_C10H16N5O13P3 + Sphinganine(C20:1) -> ADP_C10H15N5O10P2 + Sphinganine(C20:1) 1-phosphate  (cytosol)
   Genes: PAS_chr3_0399

39. Sphinganine(C20:1)-1-phosphate palmitaldehyde-lyase
   Sphinganine(C20:1) 1-phosphate -> Ethanolamine phosphate_C2H8NO4P + Octadecenal  (cytosol)
   Genes: PAS_chr4_0598

40. ATP:sphingosine 1-phosphotransferase;
   ATP_C10H16N5O13P3 + Sphingosine_C18H37NO2 -> ADP_C10H15N5O10P2 + Sphingosine 1-phosphate_C18H38NO5P  (cytosol)
   Genes: PAS_chr3_0399

41. Sphinganine-1-phosphate pamlmitaldehyde-lyase
   Sphingosine 1-phosphate_C18H38NO5P -> Ethanolamine phosphate_C2H8NO4P + Hexadecenal_C16H30O  (cytosol)

42. 3-sn-phosphatidate phosphohydrolase
   H2O_H2O + Sphinganine 1-phosphate_C18H40NO5P -> Orthophosphate_H3O4P + Sphinganine_C18H39NO2  (ER)
   Genes: PAS_chr3_0597

43. N-acylsphingosine amidohydrolase
   Fatty acid_CHO2R + Sphinganine_C18H39NO2 -> H2O_H2O + Dihydroceramide_C19H38NO3R  (ER)
   Genes: (PAS_chr2-2_0252) or (PAS_c034_0025)

Subsystem: Sphingolipid metabolism